Regulon: PhrR regulon
Species: Pseudomonas stutzeri A1501
Database: RegPrecise 3
Biological process: Light-dependent DNA repair
Effector: Blue light; Adenosylcobalamin
Regulator family: MerR
Regulator locus tag: PST_1965
Regulog: PhrR - Pseudomonadaceae
Regulator type: Transcription factor
Regulation mode: repressor
Size: 13 genes in 3 operons
Method: comparative genomics reconstruction; positions are relative to the first gene's start codon

Regulated operons:
Operon COG1090-hemH
  Site: TGTACATTCGAATAACCATGTATA at -85 (score 5.2)
  COG1090 (PST_1967): Predicted nucleoside-diphosphate sugar epimerase
  hemH (PST_1968): Ferrochelatase, protoheme ferro-lyase (EC 4.99.1.1)
Operon PF04134-phrB
  Site: TGTACAGGATTATTGTTTTGTTCA at -57 (score 5.2)
  PF04134 (PST_0951): Putative thiol-disulphide oxidoreductase DCC
  phrB (PST_0952): DNA photolyase PhrB
Operon COG3272-phrR-phr-PF07366-PF00106-PF01593-PF07103-PF02353-mcp4
  Site: TATACATGGTTATTCGAATGTACA at -217 (score 5.3)
  COG3272 (PST_1966): COG1683: Uncharacterized conserved protein / COG3272: Hypothetical protein YbgA
  phrR (PST_1965): Transcriptional regulator, MerR family, associated with photolyase
  phr (PST_1964): Deoxyribodipyrimidine photolyase (EC 4.1.99.3)
  PF07366 (PST_1963): Protein of unknown function DUF1486
  PF00106 (PST_1962): Oxidoreductase, short-chain dehydrogenase/reductase family (EC 1.1.1.-)
  PF01593 (PST_1961): Flavin containing amine oxidoreductase
  PF07103 (PST_1960): Protein of unknown function DUF1365
  PF02353 (PST_1959): S-adenosyl-L-methionine dependent methyltransferase, similar to cyclopropane-fatty-acyl-phospholipid synthase
  mcp4 (PST_1958): methyl-accepting chemotaxis protein
